Ganglioside Gal(Fuc)-GA1(d18:1(4E))
===================================

SwissLipids class SLM:000758360.
Synonyms: alpha-D-galactosyl-(1->3)-[alpha-L-fucosyl-(1->2)]-beta-D-galactosyl-(1->3)-N-acetyl-beta-D-galactosaminyl-(1->4)-beta-D-galactosyl-(1->4)-beta-D-glucosyl-(1<->1')-ceramide(d18:1(4E))
Parent class: alpha-D-galactosyl-(1->3)-[alpha-L-fucosyl-(1->2)]-beta-D-galactosyl-(1->3)-N-acetyl-beta-D-galactosaminyl-(1->4)-beta-D-galactosyl-(1->4)-beta-D-glucosyl-(11')-ceramide
Formula: C57H99N2O32R
SMILES: O[C@H]1[C@H](O[C@@H](O[C@@H]2[C@H]([C@H](O[C@@H]3[C@H](O)[C@H]([C@H](O[C@@H]4[C@H](O[C@@H](OC[C@@H]([C@@H](/C=C/CCCCCCCCCCCCC)O)NC(=O)*)[C@@H]([C@H]4O)O)CO)O[C@@H]3CO)O)O[C@H](CO)[C@@H]2O)NC(C)=O)[C@@H]([C@H]1O[C@H]5O[C@@H]([C@@H]([C@@H]([C@H]5O)O)O)CO)O[C@@H]6O[C@H]([C@H]([C@H]([C@@H]6O)O)O)C)CO
ChEBI: CHEBI:142142
Lipid structures in the class: 85